Ranolazine
Macaca fascicularis, Comparative Toxicogenomics Database, MeSH D000069458

Effects on cell and tissue processes:
- Ranolazine affects regulation of blood pressure, in Cardiovascular System (PMID 38692910)
